# (Gal)4 (GlcNAc)6 (LFuc)1 (Man)3 (Neu5Ac)4
KEGG glycan G06332

Properties:
- Mass: 3683.4
- Composition: (Gal)4 (GlcNAc)6 (LFuc)1 (Man)3 (Neu5Ac)4

Cross-references:
- CCSD
- GlyTouCan: G62196IB
- JCGGDB: JCGG-STR012378
